Methionine--tRNA ligase (EC 6.1.1.10): catalytic mechanism

Methionine-tRNA ligase is an alpha 2 dimer which is required not only for elongation of protein synthesis but also for the initiation of all mRNA translation through initiator tRNA(fMet) aminoacylation. This entry represents type 2a methionine-tRNA synthetase from eubacteria which links one zinc ion.
Reference protein: Methionine--tRNA ligase, metG (P23395) of Thermus thermophilus (strain ATCC 27634 / DSM 579 / HB8)
Reaction: tRNA(Met) (CHEBI:29173) + ATP(4-) (CHEBI:30616) + L-methionine zwitterion (CHEBI:57844) => Met-tRNA(Met) (CHEBI:16635) + diphosphate(4-) (CHEBI:18361) + 2 proton (CHEBI:24636) + ADP(3-) (CHEBI:456216)

Catalytic residues:
- His147 (His147 in PDB 1a8h chain A, CATH 2.170.220.10): metal ligand
- Cys127 (Cys127 in PDB 1a8h chain A, CATH 2.170.220.10): metal ligand
- Cys130 (Cys130 in PDB 1a8h chain A, CATH 2.170.220.10): metal ligand
- His19 (His19 in PDB 1a8h chain A, CATH 3.40.50.620): activator, electrostatic stabiliser
- His22 (His22 in PDB 1a8h chain A, CATH 3.40.50.620): activator, electrostatic stabiliser
- Lys297 (Lys297 in PDB 1a8h chain A, CATH 3.40.50.620): activator, electrostatic stabiliser
- Lys300 (Lys300 in PDB 1a8h chain A, CATH 3.40.50.620): activator, electrostatic stabiliser
- Cys144 (Cys144 in PDB 1a8h chain A, CATH 2.170.220.10): metal ligand

Mechanism proposal 1 (rating 3 of 3): The catalytic reaction of MetRS is divided into two steps. In the first step, methionine is activated through linkage to ATP by the formation of an anhydride bond between the methionine carboxylate and the α-phosphate of the AMP molecule. In step two, methionine is transferred from the aminoacyl adenylate to the 3′-end of its cognate tRNA molecule.
Step 1. 
References: The 2.0 A crystal structure of Thermus thermophilus methionyl-tRNA synthetase reveals two RNA-binding modules. (PMID:10673435); Structure of Leishmania major methionyl-tRNA synthetase in complex with intermediate products methionyladenylate and pyrophosphate (PMID:21144880); Structure and Function of the C-Terminal Domain of Methionyl-tRNA Synthetase† (PMID:12390027); Crystallization ofMycobacterium smegmatismethionyl-tRNA synthetase in the presence of methionine and adenosine (PMID:19478446); doi:10.1021/bi00048a012
